MNXR194242: reaction in the MetaNetX namespace

Reaction: L-alanine + 2-phenylacetaldehyde = pyruvate + 2-phenylethylamine
Mass and charge balanced.

The same reaction in each source database:
- Rhea 64284: 2-phenylethylamine + pyruvate = 2-phenylacetaldehyde + L-alanine
